Organism: Homo sapiens

## Subunits
Histone deacetylase 3 (HDAC3, UniProt O15379), EC 3.5.1.98. Responsible for the deacetylation of lysine residues on the N-terminal part of the core histones (H2A, H2B, H3 and H4). Histone deacetylation gives a tag for epigenetic repression and plays an important role in transcriptional regulation, cell cycle progression and developmental events. Histone deacetylases act via the formation of large multiprotein complexes. Probably participates in the regulation of transcription through its binding to the zinc-finger transcription factor YY1; increases YY1 repression activity. Required to repress transcription of the POU1F1 transcription factor
Nuclear receptor corepressor 1 (NCOR1, UniProt O75376). Mediates transcriptional repression by certain nuclear receptors. Part of a complex which promotes histone deacetylation and the formation of repressive chromatin structures which may impede the access of basal transcription factors. Participates in the transcriptional repressor activity produced by BCL6.
Splicing factor 3A subunit 1 (SF3A1, UniProt Q15459). Subunit of the splicing factor SF3A required for 'A' complex assembly formed by the stable binding of U2 snRNP to the branchpoint sequence (BPS) in pre-mRNA. Sequence independent binding of SF3A/SF3B complex upstream of the branch site is essential, it may anchor U2 snRNP to the pre-mRNA. May also be involved in the assembly of the 'E' complex.
Splicing factor 3B subunit 3 (SF3B3, UniProt Q15393). Subunit of the splicing factor SF3B required for 'A' complex assembly formed by the stable binding of U2 snRNP to the branchpoint sequence (BPS) in pre-mRNA. Sequence independent binding of SF3A/SF3B complex upstream of the branch site is essential, it may anchor U2 snRNP to the pre-mRNA. May also be involved in the assembly of the 'E' complex. Belongs also to the minor U12-dependent spliceosome, which is involved in the splicing of rare class of nuclear pre-mRNA intron.
Transcription activator BRG1 (SMARCA4, UniProt P51532), EC 3.6.4.-. Transcriptional coactivator cooperating with nuclear hormone receptors to potentiate transcriptional activation. Component of the CREST-BRG1 complex, a multiprotein complex that regulates promoter activation by orchestrating a calcium-dependent release of a repressor complex and a recruitment of an activator complex. In resting neurons, transcription of the c-FOS promoter is inhibited by BRG1-dependent recruitment of a phospho-RB1-HDAC repressor complex. Upon calcium influx, RB1 is dephosphorylated by calcineurin, which leads to release of the repressor complex. At the same time, there is increased recruitment of CREBBP to the promoter by a CREST-dependent mechanism, which leads to transcriptional activation. The CREST-BRG1 complex also binds to the NR2B promoter, and activity-dependent induction of NR2B expression involves a release of HDAC1 and recruitment of CREBBP. Belongs to the neural progenitors-specific chromatin remodeling complex (npBAF complex) and the neuron-specific chromatin remodeling complex (nBAF complex). During neural development a switch from a stem/progenitor to a post-mitotic chromatin remodeling mechanism occurs as neurons exit the cell cycle and become committed to their adult state. The transition from proliferating neural stem/progenitor cells to post-mitotic neurons requires a switch in subunit composition of the npBAF and nBAF complexes. As neural progenitors exit mitosis and differentiate into neurons, npBAF complexes which contain ACTL6A/BAF53A and PHF10/BAF45A, are exchanged for homologous alternative ACTL6B/BAF53B and DPF1/BAF45B or DPF3/BAF45C subunits in neuron-specific complexes (nBAF). The npBAF complex is essential for the self-renewal/proliferative capacity of the multipotent neural stem cells. The nBAF complex along with CREST plays a role regulating the activity of genes essential for dendrite growth. SMARCA4/BAF190A may promote neural stem cell self-renewal/proliferation by enhancing Notch-dependent proliferative signals, while concurrently making the neural stem cell insensitive to SHH-dependent differentiating cues (By similarity). Acts as a corepressor of ZEB1 to regulate E-cadherin transcription and is required for induction of epithelial-mesenchymal transition (EMT) by ZEB1.
SWI/SNF-related matrix-associated actin-dependent regulator of chromatin subfamily B member 1 (SMARCB1, UniProt Q12824). Core component of the BAF (hSWI/SNF) complex. This ATP-dependent chromatin-remodeling complex plays important roles in cell proliferation and differentiation, in cellular antiviral activities and inhibition of tumor formation. The BAF complex is able to create a stable, altered form of chromatin that constrains fewer negative supercoils than normal. This change in supercoiling would be due to the conversion of up to one-half of the nucleosomes on polynucleosomal arrays into asymmetric structures, termed altosomes, each composed of 2 histones octamers. Stimulates in vitro the remodeling activity of SMARCA4/BRG1/BAF190A. Involved in activation of CSF1 promoter. Belongs to the neural progenitors-specific chromatin remodeling complex (npBAF complex) and the neuron-specific chromatin remodeling complex (nBAF complex). During neural development a switch from a stem/progenitor to a post-mitotic chromatin remodeling mechanism occurs as neurons exit the cell cycle and become committed to their adult state. The transition from proliferating neural stem/progenitor cells to post-mitotic neurons requires a switch in subunit composition of the npBAF and nBAF complexes. As neural progenitors exit mitosis and differentiate into neurons, npBAF complexes which contain ACTL6A/BAF53A and PHF10/BAF45A, are exchanged for homologous alternative ACTL6B/BAF53B and DPF1/BAF45B or DPF3/BAF45C subunits in neuron-specific complexes (nBAF). The npBAF complex is essential for the self-renewal/proliferative capacity of the multipotent neural stem cells. The nBAF complex along with CREST plays a role regulating the activity of genes essential for dendrite growth (By similarity). Plays a key role in cell-cycle control and causes cell cycle arrest in G0/G1.
SWI/SNF complex subunit SMARCC1 (SMARCC1, UniProt Q92922). Involved in transcriptional activation and repression of select genes by chromatin remodeling (alteration of DNA-nucleosome topology). May stimulate the ATPase activity of the catalytic subunit of the complex. Belongs to the neural progenitors-specific chromatin remodeling complex (npBAF complex) and the neuron-specific chromatin remodeling complex (nBAF complex). During neural development a switch from a stem/progenitor to a post-mitotic chromatin remodeling mechanism occurs as neurons exit the cell cycle and become committed to their adult state. The transition from proliferating neural stem/progenitor cells to post-mitotic neurons requires a switch in subunit composition of the npBAF and nBAF complexes. As neural progenitors exit mitosis and differentiate into neurons, npBAF complexes which contain ACTL6A/BAF53A and PHF10/BAF45A, are exchanged for homologous alternative ACTL6B/BAF53B and DPF1/BAF45B or DPF3/BAF45C subunits in neuron-specific complexes (nBAF). The npBAF complex is essential for the self-renewal/proliferative capacity of the multipotent neural stem cells. The nBAF complex along with CREST plays a role regulating the activity of genes essential for dendrite growth (By similarity).
SWI/SNF complex subunit SMARCC2 (SMARCC2, UniProt Q8TAQ2). Involved in transcriptional activation and repression of select genes by chromatin remodeling (alteration of DNA-nucleosome topology). Can stimulate the ATPase activity of the catalytic subunit of these complexes. May be required for CoREST dependent repression of neuronal specific gene promoters in non-neuronal cells. Belongs to the neural progenitors-specific chromatin remodeling complex (npBAF complex) and the neuron-specific chromatin remodeling complex (nBAF complex). During neural development a switch from a stem/progenitor to a post-mitotic chromatin remodeling mechanism occurs as neurons exit the cell cycle and become committed to their adult state. The transition from proliferating neural stem/progenitor cells to post-mitotic neurons requires a switch in subunit composition of the npBAF and nBAF complexes. As neural progenitors exit mitosis and differentiate into neurons, npBAF complexes which contain ACTL6A/BAF53A and PHF10/BAF45A, are exchanged for homologous alternative ACTL6B/BAF53B and DPF1/BAF45B or DPF3/BAF45C subunits in neuron-specific complexes (nBAF). The npBAF complex is essential for the self-renewal/proliferative capacity of the multipotent neural stem cells. The nBAF complex along with CREST plays a role regulating the activity of genes essential for dendrite growth (By similarity).
Helicase SRCAP (SRCAP, UniProt Q6ZRS2), EC 3.6.4.-. Catalytic component of the SRCAP complex which mediates the ATP-dependent exchange of histone H2AZ/H2B dimers for nucleosomal H2A/H2B, leading to transcriptional regulation of selected genes by chromatin remodeling. Acts as a coactivator for CREB-mediated transcription, steroid receptor-mediated transcription, and Notch-mediated transcription.
Transcription intermediary factor 1-beta (TRIM28, UniProt Q13263), EC 6.3.2.-. Nuclear corepressor for KRAB domain-containing zinc finger proteins (KRAB-ZFPs). Mediates gene silencing by recruiting CHD3, a subunit of the nucleosome remodeling and deacetylation (NuRD) complex, and SETDB1 (which specifically methylates histone H3 at 'Lys-9' (H3K9me)) to the promoter regions of KRAB target genes. Enhances transcriptional repression by coordinating the increase in H3K9me, the decrease in histone H3 'Lys-9 and 'Lys-14' acetylation (H3K9ac and H3K14ac, respectively) and the disposition of HP1 proteins to silence gene expression. Recruitment of SETDB1 induces heterochromatinization. May play a role as a coactivator for CEBPB and NR3C1 in the transcriptional activation of ORM1. Also corepressor for ERBB4. Inhibits E2F1 activity by stimulating E2F1-HDAC1 complex formation and inhibiting E2F1 acetylation. May serve as a partial backup to prevent E2F1-mediated apoptosis in the absence of RB1. Important regulator of CDKN1A/p21(CIP1). Has E3 SUMO-protein ligase activity toward itself via its PHD-type zinc finger. Also specifically sumoylates IRF7, thereby inhibiting its transactivation activity. Ubiquitinates p53/TP53 leading to its proteosomal degradation; the function is enhanced by MAGEC2 and MAGEA2, and possibly MAGEA3 and MAGEA6. Mediates the nuclear localization of KOX1, ZNF268 and ZNF300 transcription factors. In association with isoform 2 of ZFP90, is required for the transcriptional repressor activity of FOXP3 and the suppressive function of regulatory T-cells (Treg) (PubMed:23543754).

Enzyme or complex: NCOR1 complex